Pathway figure: Regulation of CH25H expression
Paper: Multiple Roles of 25-Hydroxycholesterol in Lipid Metabolism, Antivirus Process, Inflammatory Response, and Cell Survival. Qin Cao, et al. Oxid Med Cell Longev. 2020;2020:8893305. PMC7695496, F2
Automatic matches of the figure's words to Homo sapiens gene names (unchecked): TLR4, IFNR, IRF3, CH25H, KLF4, ATF3

Caption: The regulation of CH25H expression. In LPS-stimulated macrophages, Ch25h is induced via a TLR4/IRF3/IFN-β/STAT1 signaling pathway. In addition, anti-inflammatory transcriptional factor KLF4 transactivates Ch25h in vascular endothelial cells. On the contrary, transcriptional factor ATF3 represses Ch25h transcription via directly binding to the Ch25h promotor. Furthermore, in hepatocytes and peritoneal macrophages, 25-HC induces CH25H expression in an LXR-dependent manner. Inflammatory cytokines IL-1β, TNFα, and IL-6 can also promote CH25H expression through the STAT1 transcription factor in virus-infected human macrophages (not shown).
